methyl ketone biosynthesis (engineered)

Organisms with evidence: Solanum lycopersicum, Lycopersicon hirsutum
Source: PlantCyc 17.0

Identifier: PWY-7007
Pathway class: Generation of Precursor Metabolites and Energy
References: PMID 22038610, 22028610, 14560395, 20605911

Summary:
Background 2-tridecanone is an aliphatic methyl ketone that is naturally occurring in plants, where it can play a role as both a pheromone and insecticide [PMID 14560395]. The methyl ketone biosynthetic pathway was characterized in tomato plants, specifically Solanum habrochaites, from which two key genes ShMKS1 and ShMKS2 were identified that were required for methyl ketone synthesis from fatty acid intermediates [PMID 20605911]. ShMKS1 is purported to hydrolyze a β-ketoacyl ACP to generate a β-keto acid, and ShMKS2 may decarboxylate the β-keto acid to a methyl ketone, see2-tridecanone biosynthesis. Being a reduced aliphatic compound, methyl ketones may have relevance as a biofuel, and recently E. coli has been metabolically engineered to overproduce methyl ketones with application to biofuel production [PMID 22038610]. About this Pathway To successfully create this synthetic pathway akin to a truncated form of the fatty acid β-oxidation I pathway in E. coli, two key genes of this pathway, fadE and fadA were deleted. The reaction catalyzed by fadE was reconstituted by cloning the gene for acyl-CoA oxidase from Micrococcus luteus. This was done to replace membrane associated fadE with a highly soluble enzyme and Micrococcus luteus acyl-Co oxidase has homology to a high activity acyl coA oxidase from Arthrobacter ureafaciens. The fadA gene was knocked out to push the pathway towards β-keto acid production. The genes fadB and fadM were overexpressed to optimize methyl ketone biosynthesis.

Reactions in order:
1. a 2,3,4-saturated fatty acyl CoA + dioxygen => a (2E)-2-enoyl-CoA + hydrogen peroxide (EC 1.3.3.6; RXN-11026)
   enzyme: acyl-CoA oxidase [Arabidopsis thaliana], encoded by AT5G65110; evidence: PMID 15743450. Note: Arabidopsis thaliana has six acyl-CoA oxidase (ACX) genes. In vitro enzyme assays have determined substrate specificities for ACX1 (long chain), ACX2 (very-long chain), ACX3 (medium chain) and ACX4 (short chain). In vivo studies of enzyme activities using each ACX mutants confirmed in vitro results.
   enzyme: acyl-CoA oxidase [Arabidopsis thaliana], encoded by AT3G51840; evidence: PMID 15743450, 27856910. Note: Arabidopsis thaliana has six acyl-CoA oxidase (ACX) genes. In vitro enzyme assays have determined substrate specificities for ACX1 (long chain), ACX2 (very-long chain), ACX3 (medium chain) and ACX4 (short chain). In vivo studies of enzyme activities using each ACX mutants confirmed in vitro results. The product of the ACX4 gene was shown to oxidize propanoyl-CoA and 4-hydroxybutanoyl-CoA with similar efficiency.
   enzyme: acyl-CoA oxidase [Arabidopsis thaliana], encoded by ACX1 (AT4G16760); located in peroxisome; evidence: PMID 15743450. Note: Arabidopsis thaliana has six acyl-CoA oxidase (ACX) genes. In vitro enzyme assays have determined substrate specificities for ACX1 (long chain), ACX2 (very-long chain), ACX3 (medium chain) and ACX4 (short chain). In vivo studies of enzyme activities using each ACX mutants confirmed in vitro results. In vivo, ACX1 is primarily responsible for C16-C20 substrates, ACX3 for C12 and C14, and ACX4 for C4 and C6. Expressing ACX1 in Escherichia coli followed by enzyme assay indicated that ACX1 is active with both medium- and long-chain acyl-CoAs. The activity with mono-unsaturated acyl-CoAs is slightly higher than with saturated. ACX1 showed maximum activity with C14-CoA. In vivo study of ACX1 mutant indicated ACX1 is primarily responsible for C16-C20 substrates. Genetic evidence indicated a role of ACX1 and ACX5 in jasmonic acid biosynthesis.
   enzyme: acyl-CoA oxidase [Arabidopsis thaliana], encoded by AT1G06290; located in peroxisome; evidence: PMID 15743450. Note: Arabidopsis thaliana has six acyl-CoA oxidase (ACX) genes. In vitro enzyme assays have determined substrate specificities for ACX1 (long chain), ACX2 (very-long chain), ACX3 (medium chain) and ACX4 (short chain). In vivo studies of enzyme activities using each ACX mutants confirmed in vitro results.
2. a (2E)-2-enoyl-CoA + H2O <=> a 2,3,4-saturated (3S)-3-hydroxyacyl-CoA (EC 4.2.1.17; ENOYL-COA-HYDRAT-RXN)
   enzyme: L-3-hydroxyacyl-CoA hydro-lyase [Cucumis sativus], encoded by MFP-a; evidence: PMID 8051146. Note: At least three forms of multifunctional protein (MFP) have been purified from cucumber peroxisome. MFP I (74 kDa) is a trifunctional enzyme possessing 2-enoyl-CoA hydratase (L-3-hydroxyacyl-CoA hydro-lyase), D-3-hydroxyacyl-CoA epimerase and L-3-hydroxyacyl-CoA dehydrogenase activities. MFP II (76.5 kDa) and MFP III (81 kDa) are tetrafunctional enzymes having delta-3, delta2-enoyl-CoA isomerase, 2-enoyl-CoA hydratase (L-3-hydroxyacyl-CoA hydro-lyase), D-3-hydroxyacyl-CoA epimerase and L-3-hydroxyacyl-CoA dehydrogenase activities. In addition, a cDNA clone was reported to encode a tetrafunctional MFP but differs from MFP II and MFP III. Expressing the cDNA in E. coli and characterization of the purified recombinant protein revealed four activities, delta-3, delta2-enoyl-CoA isomerase, 2-enoyl-CoA hydratase (L-3-hydroxyacyl-CoA hydro-lyase), D-3-hydroxyacyl-CoA epimerase and L-3-hydroxyacyl-CoA dehydrogenase activities. The ratio of the four activities is 1:4000:3:20.
   enzyme: enoyl-CoA hydratase [Arabidopsis thaliana], encoded by AT3G06860, AIM1 (AT4G29010)
   enzyme: L-3-hydroxyacyl-CoA hydro-lyase [Cucumis sativus], gene not recorded (protein MFP III); evidence: PMID 7766696, 8051146. Note: At least three forms of multifunctional protein (MFP) have been purified from cucumber peroxisome. MFP I (74 kDa) is a trifunctional enzyme possessing 2-enoyl-CoA hydratase (L-3-hydroxyacyl-CoA hydro-lyase), D-3-hydroxyacyl-CoA epimerase and L-3-hydroxyacyl-CoA dehydrogenase activities. MFP II (76.5 kDa) and MFP III (81 kDa) are tetrafunctional enzymes having delta-3, delta2-enoyl-CoA isomerase, 2-enoyl-CoA hydratase (L-3-hydroxyacyl-CoA hydro-lyase), D-3-hydroxyacyl-CoA epimerase and L-3-hydroxyacyl-CoA dehydrogenase activities. In addition, a cDNA clone was reported to encode a tetrafunctional MFP but differs from MFP II and MFP III. Expressing the cDNA in E. coli and characterization of the purified recombinant protein revealed four activities, delta-3, delta2-enoyl-CoA isomerase, 2-enoyl-CoA hydratase (L-3-hydroxyacyl-CoA hydro-lyase), D-3-hydroxyacyl-CoA epimerase and L-3-hydroxyacyl-CoA dehydrogenase activities. The ratio of the four activities is 1:4000:3:20.
3. a 2,3,4-saturated (3S)-3-hydroxyacyl-CoA + NAD+ <=> a 2,3,4-saturated 3-oxoacyl-CoA + NADH + H+ (EC 1.1.1.35; OHACYL-COA-DEHYDROG-RXN)
   enzyme: L-3-hydroxyacyl-CoA dehydrogenase [Cucumis sativus], encoded by MFP-a; evidence: PMID 8051146. Note: At least three forms of multifunctional protein (MFP) have been purified from cucumber peroxisome. MFP I (74 kDa) is a trifunctional enzyme possessing 2-enoyl-CoA hydratase (L-3-hydroxyacyl-CoA hydro-lyase), D-3-hydroxyacyl-CoA epimerase and L-3-hydroxyacyl-CoA dehydrogenase activities. MFP II (76.5 kDa) and MFP III (81 kDa) are tetrafunctional enzymes having delta-3, delta2-enoyl-CoA isomerase, 2-enoyl-CoA hydratase (L-3-hydroxyacyl-CoA hydro-lyase), D-3-hydroxyacyl-CoA epimerase and L-3-hydroxyacyl-CoA dehydrogenase activities. In addition, a cDNA clone was reported to encode a tetrafunctional MFP but differs from MFP II and MFP III. Expressing the cDNA in E. coli and characterization of the purified recombinant protein revealed four activities, delta-3, delta2-enoyl-CoA isomerase, 2-enoyl-CoA hydratase (L-3-hydroxyacyl-CoA hydro-lyase), D-3-hydroxyacyl-CoA epimerase and L-3-hydroxyacyl-CoA dehydrogenase activities. The ratio of the four activities is 1:4000:3:20.
   enzyme: 3-hydroxyacyl-CoA dehydrogenase [Arabidopsis thaliana], encoded by AT3G06860
   enzyme: L-3-hydroxyacyl-CoA dehydrogenase [Cucumis sativus], gene not recorded (protein MFP III); evidence: PMID 7766696, 8051146. Note: At least three forms of multifunctional protein (MFP) have been purified from cucumber peroxisome. MFP I (74 kDa) is a trifunctional enzyme possessing 2-enoyl-CoA hydratase (L-3-hydroxyacyl-CoA hydro-lyase), D-3-hydroxyacyl-CoA epimerase and L-3-hydroxyacyl-CoA dehydrogenase activities. MFP II (76.5 kDa) and MFP III (81 kDa) are tetrafunctional enzymes having delta-3, delta2-enoyl-CoA isomerase, 2-enoyl-CoA hydratase (L-3-hydroxyacyl-CoA hydro-lyase), D-3-hydroxyacyl-CoA epimerase and L-3-hydroxyacyl-CoA dehydrogenase activities. In addition, a cDNA clone was reported to encode a tetrafunctional MFP but differs from MFP II and MFP III. Expressing the cDNA in E. coli and characterization of the purified recombinant protein revealed four activities, delta-3, delta2-enoyl-CoA isomerase, 2-enoyl-CoA hydratase (L-3-hydroxyacyl-CoA hydro-lyase), D-3-hydroxyacyl-CoA epimerase and L-3-hydroxyacyl-CoA dehydrogenase activities. The ratio of the four activities is 1:4000:3:20.
4. a 2,3,4-saturated 3-oxoacyl-CoA + H2O => a 3-oxoacid + H+ + coenzyme A (EC 3.1.2; RXN-13247)
   enzyme: 3-oxoacyl-CoA hydrolase [Solanum lycopersicum], encoded by MKS2; evidence: PMID 20605911. Note: A cDNA clone was isolated from tomato, the cDNA was recombinantly expressed in E.coli and the protein functionally characterized. The gene encodes a plastid localized protein which acts as a thioesterase hydrolyzing 3-ketoacyl-ACP's releasing 3-ketoacids.
5. a 3-oxoacid + H+ => a methyl ketone + CO2 (EC 4.1.1; RXN-13248; spontaneous)
   enzyme: 3-oxoacid decarboxylase [Lycopersicon hirsutum], encoded by MKS1; evidence: PMID 20605911. Note: A cDNA clone was isolated from tomato and the cDNA was recombinantly expressed in E.coli. The expressed protein was functionally characterized, it decarboxylates the 3-ketoacids that were liberated by the action of MKS2 enzyme. The 3-ketoacid decarboxylase belongs to the alpha/beta hydrolase fold superfamily.
6. a fatty acid + coenzyme A + ATP => an acyl-CoA + AMP + pyrophosphate (EC 6.2.1; BUTYRATE--COA-LIGASE-RXN)
   no enzyme is linked to this step in the database

Genes (9): AT5G65110, AT3G51840, ACX1, AT1G06290, MFP-a, AT3G06860, AIM1, MKS2, MKS1
